Malpuech facial clefting syndrome
Organism: Homo sapiens
Source: DisGeNet, disease

Members (3):
- COLEC10, COLEC11, MASP1